EC 2.4.1.398: beta-galactofuranoside beta-1,5-galactofuranosyltransferase

Reaction catalysed:
- a beta-D-galactofuranoside + UDP-alpha-D-galactofuranose = a beta-D-Galf-(1->5)-beta-D-galactofuranoside + UDP + H(+)
Comments:
- Requires Mn(2+).
- The enzyme, characterized from the flilamentous fungi Aspergillus nidulans and Aspergillus fumigatus, participates in the synthesis of fungal-type galactomannan and O-mannose-type galactomannan, which are embedded in the fungal cell walls.
- While the reaction shown here describes the transfer of one galactofuransyl residue, the enzyme can add up to 5 more galactofuranosyl residues.
Class: Transferases (EC 2.-.-.-) > Glycosyltransferases (EC 2.4.-.-) > Hexosyltransferases (EC 2.4.1.-)
Rhea reactions: a beta-D-galactofuranoside + UDP-alpha-D-galactofuranose = a beta-D-Galf-(1->5)-beta-D-galactofuranoside + UDP + H(+) (RHEA:81363)
